Curated chemical-gene interactions, Comparative Toxicogenomics Database
Organism: Rattus norvegicus

Interactions in context:
- the compound inhibits the reaction [[Dietary Sugars co-treated with Dietary Fats co-treated with Streptozocin] results in increased expression of ALB protein] (PMID 36510688)
- the compound inhibits the reaction [[Dietary Sugars co-treated with Dietary Fats co-treated with Streptozocin] results in increased expression of BAX protein] (PMID 36510688)
- the compound inhibits the reaction [[Dietary Sugars co-treated with Dietary Fats co-treated with Streptozocin] results in decreased expression of BCL2 protein] (PMID 36510688)
- the compound inhibits the reaction [[Dietary Sugars co-treated with Dietary Fats co-treated with Streptozocin] results in increased expression of CASP3 protein] (PMID 36510688)
- the compound inhibits the reaction [[Dietary Sugars co-treated with Dietary Fats co-treated with Streptozocin] results in increased expression of CASP9 protein] (PMID 36510688)
- the compound inhibits the reaction [[Dietary Sugars co-treated with Dietary Fats co-treated with Streptozocin] results in decreased activity of CAT protein] (PMID 36510688)
- the compound inhibits the reaction [[Dietary Sugars co-treated with Dietary Fats co-treated with Streptozocin] results in decreased expression of HMOX1 mRNA] (PMID 36510688)
- the compound inhibits the reaction [[Dietary Sugars co-treated with Dietary Fats co-treated with Streptozocin] results in increased expression of IL1B protein] (PMID 36510688)
- the compound inhibits the reaction [[Dietary Sugars co-treated with Dietary Fats co-treated with Streptozocin] results in increased expression of IL6 protein] (PMID 36510688)
- the compound inhibits the reaction [[Dietary Sugars co-treated with Dietary Fats co-treated with Streptozocin] results in decreased expression of INS1 protein] (PMID 36510688)
- the compound inhibits the reaction [[Dietary Sugars co-treated with Dietary Fats co-treated with Streptozocin] results in increased expression of KEAP1 mRNA] (PMID 36510688)
- the compound inhibits the reaction [[Dietary Sugars co-treated with Dietary Fats co-treated with Streptozocin] results in decreased expression of NFE2L2 mRNA] (PMID 36510688)
- the compound inhibits the reaction [[Dietary Sugars co-treated with Dietary Fats co-treated with Streptozocin] results in increased expression of NOS2 mRNA] (PMID 36510688)
- the compound inhibits the reaction [[Dietary Sugars co-treated with Dietary Fats co-treated with Streptozocin] results in increased expression of PTGS2 mRNA] (PMID 36510688)
- the compound inhibits the reaction [[Dietary Sugars co-treated with Dietary Fats co-treated with Streptozocin] results in increased expression of RELA protein] (PMID 36510688)
- the compound inhibits the reaction [[Dietary Sugars co-treated with Dietary Fats co-treated with Streptozocin] results in increased expression of TNF protein] (PMID 36510688)

Effects on cell and tissue processes:
- the compound inhibits the reaction [[[Dietary Sugars co-treated with Dietary Fats co-treated with Streptozocin] affects cholesterol metabolic process] which results in increased abundance of Cholesterol], in Plasma (PMID 36510688)
- the compound inhibits the reaction [[Dietary Sugars co-treated with Dietary Fats co-treated with Streptozocin] results in increased collagen fibril organization], in Kidney (PMID 36510688)
- the compound inhibits the reaction [[[Dietary Sugars co-treated with Dietary Fats co-treated with Streptozocin] affects creatinine metabolic process] which results in increased abundance of Creatinine], in Serum (PMID 36510688)
- the compound inhibits the reaction [[[Dietary Sugars co-treated with [Dietary Fats results in increased abundance of Streptozocin]] results in increased detection of oxidative stress] which results in increased abundance of Malondialdehyde], in Kidney (PMID 36510688)
- the compound inhibits the reaction [[Dietary Sugars co-treated with Dietary Fats co-treated with Streptozocin] affects drinking behavior] (PMID 36510688)
- the compound inhibits the reaction [[Dietary Sugars co-treated with Dietary Fats co-treated with Streptozocin] results in decreased glutathione peroxidase activity], in Kidney (PMID 36510688)
- the compound inhibits the reaction [[Dietary Sugars co-treated with Dietary Fats co-treated with Streptozocin] results in increased positive regulation of feeding behavior] (PMID 36510688)
- the compound inhibits the reaction [[[Dietary Sugars co-treated with Dietary Fats co-treated with Streptozocin] affects sodium ion homeostasis] which results in decreased abundance of Potassium], in Serum (PMID 36510688)
- the compound inhibits the reaction [[[Dietary Sugars co-treated with Dietary Fats co-treated with Streptozocin] affects sodium ion homeostasis] which results in decreased abundance of Sodium], in Serum (PMID 36510688)
- the compound inhibits the reaction [[Dietary Sugars co-treated with Dietary Fats co-treated with Streptozocin] results in decreased superoxide dismutase activity], in Kidney (PMID 36510688)
- the compound inhibits the reaction [[[Dietary Sugars co-treated with Dietary Fats co-treated with Streptozocin] affects triglyceride metabolic process] which results in increased abundance of Triglycerides], in Plasma (PMID 36510688)
- the compound inhibits the reaction [[[Dietary Sugars co-treated with Dietary Fats co-treated with Streptozocin] affects urate biosynthetic process] which results in increased abundance of Uric Acid], in Serum (PMID 36510688)
- the compound inhibits the reaction [[[Dietary Sugars co-treated with Dietary Fats co-treated with Streptozocin] affects urea metabolic process] which results in increased abundance of Urea], in Serum (PMID 36510688)

Compound: bisacurone (MeSH C531975)
